EIF3G: pathway-derived functional interactions
Reactome functional interaction network. Organism: Homo sapiens.

EIF3G is acted on by [activation, shared input] EIF5.
EIF3G is functionally linked, without direction, to [same complex, shared input] EIF1AX, EIF2S1, EIF2S2, EIF2S3, EIF4A1, EIF4A2, EIF4B, EIF4E, EIF4G1, EIF4H, FAU, PABPC1, RPL13A, RPS10, RPS11, RPS12, RPS13, RPS14, RPS15, RPS15A, RPS16, RPS17, RPS18, RPS19, RPS2, RPS20, RPS21, RPS23, RPS24, RPS25, RPS26, RPS27, RPS27A, RPS28, RPS29, RPS3, RPS3A, RPS4X, RPS4Y1, RPS5, RPS6, RPS7, RPS8, RPS9, RPSA.
EIF3G is functionally linked, without direction, to [same complex] EIF3A, EIF3B, EIF3C, EIF3D, EIF3E, EIF3F, EIF3H, EIF3I, EIF3J, EIF3K, EIF3L, EIF3M.